Adenylate cyclase inactivation signaling ( GPCR signaling (G alpha i) )
Source: INOH, through Pathway Commons. Organism: Homo sapiens.
Genes (12): ADCY1, ADCY10, ADCY2, ADCY3, ADCY4, ADCY5, ADCY6, ADCY7, ADCY8, ADCY9, GNAI1, GNAI2
These relations were computed from reaction records, so a cited paper may support only one of the underlying steps. Where INOH names a whole class, such as kinases, every member is listed, tested or not.

Relations between its molecules:
Found in complexes with one another: ADCY1, GNAI1.
Found in complexes with one another: ADCY10, GNAI1.
Found in complexes with one another: ADCY2, GNAI1.
Found in complexes with one another: ADCY3, GNAI1.
Found in complexes with one another: ADCY4, GNAI1.
Found in complexes with one another: ADCY5, GNAI1.
Found in complexes with one another: ADCY6, GNAI1.
Found in complexes with one another: ADCY7, GNAI1.
Found in complexes with one another: ADCY8, GNAI1.
Found in complexes with one another: ADCY9, GNAI1.
Found in complexes with one another: ADCY1, GNAI2.
Found in complexes with one another: ADCY10, GNAI2.
Found in complexes with one another: ADCY2, GNAI2.
Found in complexes with one another: ADCY3, GNAI2.
Found in complexes with one another: ADCY4, GNAI2.
Found in complexes with one another: ADCY5, GNAI2.
Found in complexes with one another: ADCY6, GNAI2.
Found in complexes with one another: ADCY7, GNAI2.
Found in complexes with one another: ADCY8, GNAI2.
Found in complexes with one another: ADCY9, GNAI2.